# TM0766 regulon

Organism: Thermotoga naphthophila RKU-10
Source: RegPrecise 3
Regulator type: Transcription factor
Regulation mode: repressor
Size: 4 genes in 1 operons
Method: comparative genomics reconstruction; positions are relative to the first gene's start codon

Regulated operons:
- TM0766-TM0765-TM0764-TM0763. Site: GTGTAATAGTATAATATTACAG at -35 (score 7.4). Genes: TM0766 (Tnap_0564): hypothetical regulator TM0766, GntR family; TM0765 (Tnap_0563): hypothetical ABC transporter, ATP-binding protein; TM0764 (Tnap_0562): Hypothetical ABC transporter, permease protein; TM0763 (Tnap_0561): protein of unknown function DUF74.

Biological process: Hypothetical ABC transporter
Regulator family: GntR/Others
Regulator locus tag: Tnap_0564
Regulog: TM0766 - Thermotogales
